Drug: Pelretin (USAN/INN)
KEGG drug D05402

Properties:
* Formula: C23H28O2
* Exact mass: 336.2089
* Mol weight: 336.47

Efficacy:
* Keratolytic

Class:
* Vitamin and mineral
* DG01604  Retinol derivative

Classification:
* Drug groups > Vitamin and mineral > DG01604  Retinol derivative

Comment:
* Antikeratinizing agent

Cross-references:
* CAS: 91587-01-8
* PubChem: 47207077
* LigandBox: D05402
